FAS signaling pathway
Source: PANTHER, through Pathway Commons. Organism: Homo sapiens.
Genes (29): APAF1, CAPG, CASP10, CASP3, CASP7, CASP9, CFLAR, CYC1, DAXX, DFFB, FADD, FAF1, FAS, FASLG, GSN, JUN, LMNA, LMNB1, LMNB2, MAP2K4, MAP3K5, MAPK10, MAPK8, MAPK9, PARP1, PARP2, PARP3, PARP4, SCIN
Pathway Commons derived these pairs by rule from the database's reactions. Any PMIDs belong to those reactions, and may not test the pair.

Binary relations derived from the pathway's reactions:
APAF1 changes the state of CASP3 [PMID 8700869, 9390557, 9922454, 10206961, 12011067, 15573119 and 1 more].
CASP10 changes the state of CASP7.
CASP3 changes the state of CAPG, LMNA, LMNB1, LMNB2, PARP2, PARP3, PARP4, SCIN; DFFB [PMID 9108473, 9422506, 9422513]; GSN [PMID 9323209, 9930654]; PARP1 [PMID 7774019, 16945329, 24100277].
CASP7 changes the state of PARP1 [PMID 10497198]; PARP2, PARP3, PARP4.
CASP9 changes the state of CASP3 [PMID 8700869, 9390557, 9922454, 10206961, 12011067, 15573119 and 4 more].
CFLAR changes the state of CASP3, CASP7.
CYC1 changes the state of APAF1, CASP9.
DAXX changes the state of CASP10; MAP3K5 [PMID 16200196, 16406523].
FADD changes the state of CASP10 [PMID 924610, 9242610, 9311998, 11717445, 12884866, 16319225 and 4 more].
FAF1 changes the state of CASP10.
Each of FAS, FASLG changes the state of CASP10 [PMID 924610, 9311998, 11717445].
MAP2K4 changes the state of MAPK10 [PMID 8878481, 9162092, 9362518, 10318845, 10748139, 11062067 and 69 more]; MAPK8 [PMID 7600581, 7600582, 7652575, 7839144, 7992057, 8137421 and 302 more]; MAPK9 [PMID 7600581, 7600582, 7992057, 8878481, 9162092, 9305638 and 123 more].
MAPK10 changes the state of JUN [PMID 7600582, 7992057, 9184210, 9305638, 9315636, 9407028 and 28 more].
MAPK8 changes the state of JUN [PMID 1496019, 1922387, 7600582, 7652575, 7737130, 7744008 and 198 more].
MAPK9 changes the state of JUN [PMID 1496019, 1922387, 7486667, 7600582, 7737130, 7744008 and 178 more].
Each of DAXX, FADD, FAF1, FAS, FASLG controls phosphorylation of MAP3K5.
MAP2K4 controls phosphorylation of MAPK10 [PMID 8878481, 9162092, 9362518, 10318845, 10748139, 11062067 and 68 more]; MAPK8 [PMID 7600581, 7600582, 7652575, 7839144, 7992057, 8137421 and 301 more]; MAPK9 [PMID 7600581, 7600582, 7992057, 8878481, 9162092, 9305638 and 122 more].
MAP3K5 controls phosphorylation of MAP2K4 [PMID 7855889, 7997270, 8974401, 9003778, 9162092, 10727406 and 21 more].
MAPK10 controls phosphorylation of JUN [PMID 7600582, 7992057, 9184210, 9305638, 9315636, 9407028 and 28 more].
MAPK8 controls phosphorylation of JUN [PMID 1496019, 1922387, 7600582, 7652575, 7737130, 7744008 and 188 more].
MAPK9 controls phosphorylation of JUN [PMID 1496019, 1922387, 7486667, 7600582, 7737130, 7744008 and 178 more].
Found in complexes with one another: DAXX, FADD, FAF1, FAS, FASLG [PMID 9501089, 11717445, 15383280, 16200196, 18635548].
Found in complexes with one another: APAF1, CASP9 [PMID 10692394, 11406413, 14681455, 14744432, 16200196, 17377525 and 2 more].